indium oxide
Rattus norvegicus, Comparative Toxicogenomics Database, MeSH C047711

Indium oxide results in increased expression of mRNA:
- Aars1, Abcc1, Acap1, Ahsa1, Ahsa2, Apoe, Arsb, Atp1b1, Atp6v0c, Atp6v1b2, Azi2, B3gnt7, B4galt5, Bag3, Bcl3, Birc3, Blvrb, Bpifb1, C10h16orf89, C11h3orf38, C1qa, C1qb, C2, C3, C4a, Cacybp, Calr, Capg, Casp4, Ccdc28a, Ccdc93, Ccl9, Cct3, Cct7, Cd53, Cd6, Cd63, Cd68, Cd83, Cfb, Cfd, Cflar, Chchd2l3, Chia, Chordc1, Clu, Col16a1, Coq10b, Creg1, Csf2ra, Cstb, Ctsa, Ctsb, Ctsd, Ctsh, Ctss, Cx3cl1, Cxcl1, Cxcl3, Cyba, Cyp51, Ddit3, Dedd2, Dennd2d, Dnaja1, Dnaja4, Dnajb1, Dnajb4, Dnajc3, Dok3, Dusp11, Dynll1, Elf3, Esd, Fabp5, Farsb, Fcgr2b, Fetub, Fkbp4, Flnb, Ftl1, Fuca1, Fxr1, Fxyd5, G6pd, Gaa, Gdpd5, Glrx, Gls, Gngt2, Gpnmb, Grb7, Grin2c, Grn, Hck, Heatr5a, Herpud1, Hexb, Hikeshi, Hmox1, Hp, Hsp90aa1, Hsp90ab1, Hsp90b1, Hspa1b, Hspa5, Hspa8, Hspb1, Hspd1, Hspe1, Hyou1, Ifi27l2a, Ifi30, Igsf8, Il10rb, Il1b, Jak3, Khk, Lamp1, Lcn2, Lgals3, Lgals3bp, Lgmn, Lilrb4, Lipa, Litaf, Lrg1, Lst1, Ly6c, Ly6i, Lyl1, Lyz2, Mafg, Man2b2, Manf, Mapkapk3, Mars1, Mt1a, Mt2, Myo1f, Myo1g, Myo5a, Ncf4, Npc1, Npc2, Nupr1, Otulinl, P4ha2, Pdia3, Pla2g1b (PMID 39516272)
- Plat, Plcb2, Pld1, Plod1, Pnpla7, Prdx5, Prkar1b, Psap, Sftpa1, Ptcd3, Ptges3, Qsox1, Rbm38, Ripk3, Ripor2, Rnaset2, RT1-A, RT1-A1, RT1-A2, RT1-CE2, Rt1-ec2, S100a8, S100a9, Sbno2, Scarb1, Sdf2l1, Sel1l3, Sema4a, Serpinb1a, Serping1, Serpinh1, Setsip, Sftpd, Slc11a2, Slc26a6, Slc35c1, Slc5a3, Smpdl3a, Snx18, Snx20, Socs3, Sod2, St13, Sting1, Tbpl1, Tcp1, Tec, Tent5a, Tf, Tjp3, Tmem33, Tnnt2, Traf3, Trem2, Trim47, Trmt1l, Trpv2, Tyrobp, Uap1, Ubb, Ubc, Ube2b, Ubqln1, Ubtd1, Uspl1, Zfand2a (PMID 39516272)

Indium oxide results in decreased expression of mRNA:
- Ablim3, Acsm5, Adm, Ahnak, Akap5, Akap7, Anxa8, Apol3l1, Artn, Bbs4, Bend5, C13h1orf115, C16h10orf53, Calm2, Cav1, Cbx7, Cdc42bpg, Clec14a, Clec2dl1, Cracr2b, Dusp14, Dusp26, Dynlrb2, Ehd1, Emid1, Epn3, Fmo1, Fus, Gimap7, Gja5, Gng13, H1f0, H1f4, Hopx, Hpgd, Hs3st6, Il33, Kcne2, Kctd3, Klf4, Meis1, Mettl25, Mfng, Mycbpap, Nfatc4, Nherf2, Npy, Nrp1, Nup210, Pacsin3, Pkig, Pla2g2d, Ptprr, Rab6b, Rassf3, Ripply3, RT1-T24-1, S100a16, S100a6, Sec14l3, Selenbp1, Selenom, Serpinb10, Slc29a1, Slc38a5, Smarcc2, Sox18, Sox4, Synm, Tacstd2, Tbx2, Tp53bp2, Tp53i11, Tppp3, Tspan8, Tuba1a, Wscd1 (PMID 39516272)

Indium oxide results in increased expression of protein:
- S100a8, S100a9 (PMID 39516272)

Effects on cell and tissue processes:
- indium oxide results in increased cell population proliferation, in Pulmonary Alveoli, Epithelial Cells (PMID 39516272)
- indium oxide results in increased collagen fibril organization, in Lung (PMID 39516272)
- indium oxide results in increased leukocyte migration involved in inflammatory response, in Lung (PMID 39516272)
